Cell type: Fiber, ovule epidermal
Species: Gossypium hirsutum
Database: GreenCells
Tissue: ovule epidermal

Published markers (12):
- evm.TU.Gh-D07G2463
- evm.TU.Gh-A03G0396
- evm.TU.Gh-A06G1283
- evm.TU.Gh-A09G1935
- evm.TU.Gh-A12G1503
- evm.TU.Gh-D12G1630
- evm.TU.Gh-A12G2462
- evm.TU.Gh-D10G0146
- evm.TU.Gh-D04G1901
- evm.TU.Gh-D05G1514
- evm.TU.Gh-D13G1345
- evm.TU.Gh-A13G0689
